Transcription factor: E2F4 (E2F transcription factor 4) (part 3 of 6)
Species: Homo sapiens
Database: OmniPath curated transcription factor targets

Targets, with the resources that list them, continued:
- EIF2AK2: HTRIdb; PMID 17531812
- MORC1: HTRIdb; PMID 17531812
- MICOS10: DoRothEA, PAZAR; PMID 21247883
- DMRTC2: HTRIdb; PMID 17531812
- EIF2B4: HTRIdb; PMID 17531812
- FKBP7: HTRIdb; PMID 17531812
- TBC1D32: HTRIdb; PMID 17531812
- MTFR2: DoRothEA, ENCODE-proximal, PAZAR
- AKR1A1: DoRothEA, HTRIdb, PAZAR; PMID 17531812
- CCNA2: CollecTRI, DoRothEA, DoRothEA-A, ExTRI, HTRIdb, IntAct, NTNU.Curated, PAZAR, RegNetwork, TRED; PMID 15448153, 17121828, 17531812, 21311680
- TFDP2: HTRIdb; PMID 17531812
- INSM1: DoRothEA, HTRIdb, PAZAR; PMID 17531812
- RLN3: HTRIdb; PMID 17531812
- SASH1: HTRIdb; PMID 17531812
- GTSE1: DoRothEA, ENCODE-proximal, HTRIdb, PAZAR; PMID 17531812
- NKX6-2: HTRIdb; PMID 17531812
- MATN1: HTRIdb; PMID 17531812
- CD101: HTRIdb; PMID 17531812
- TMEM98: HTRIdb; PMID 17531812
- PDZK1 (PDZ domain containing 1): HTRIdb; PMID 17531812
- FANCD2 (FA complementation group D2): CollecTRI, DoRothEA, ENCODE-proximal, HTRI, HTRIdb; PMID 11799066, 17531812
- DPAGT1: ARACNe-GTEx, DoRothEA, HTRIdb, PAZAR; PMID 17531812
- METTL25: DoRothEA, HTRIdb, PAZAR; PMID 17531812
- TMEM106B: DoRothEA, HTRIdb, PAZAR; PMID 17531812
- SF3A3: ARACNe-GTEx, DoRothEA, HTRIdb, PAZAR; PMID 17531812, 21247883
- PANX2: HTRIdb; PMID 17531812
- RBM22: DoRothEA, HTRIdb, PAZAR; PMID 17531812
- CA5A: ENCODE-distal
- NECAP2: DoRothEA, PAZAR; PMID 21247883
- NOTUM: DoRothEA, ENCODE-distal, PAZAR
- FAM86B1: HTRIdb; PMID 17531812
- CELSR1: HTRIdb; PMID 17531812
- ERI1: ARACNe-GTEx, DoRothEA, HTRIdb, PAZAR; PMID 17531812
- MYL4: HTRIdb; PMID 17531812
- OVCH2: HTRIdb; PMID 17531812
- LMNB1: DoRothEA, HTRIdb, PAZAR, ReMap; PMID 17531812
- FHL1: HTRIdb; PMID 17531812
- ZNF649: HTRIdb; PMID 17531812
- SRGN: HTRIdb; PMID 17531812
- MYL5 (myosin light chain 5): DoRothEA, HTRIdb, PAZAR; PMID 17531812
- RAD51: CollecTRI, DoRothEA, DoRothEA-A, ENCODE-proximal, ExTRI, HTRI, HTRIdb, NTNU.Curated, PAZAR, ReMap, RegNetwork, TRED, TRRUST; PMID 11799066, 17001309, 17531812, 20133863, 21701264
- CKS2: CollecTRI, DoRothEA, DoRothEA-A, HTRIdb, PAZAR, RegNetwork, TRED; PMID 17531812
- MAP2K1 (mitogen-activated protein kinase kinase 1): DoRothEA, HTRIdb, PAZAR; PMID 17531812
- PSMD8: DoRothEA, HTRIdb, PAZAR; PMID 17531812
- RRAGC: DoRothEA, PAZAR; PMID 21247883
- AGR2: HTRIdb; PMID 17531812
- SMAD2: DoRothEA, HTRIdb, JASPAR, PAZAR; PMID 17531812
- SETDB1: HTRIdb; PMID 17531812
- TSLIG1: DoRothEA, PAZAR; PMID 21247883
- HNRNPA1: DoRothEA, HTRIdb, PAZAR; PMID 17531812
- KTN1: DoRothEA, HTRIdb, PAZAR; PMID 17531812
- KAZN: HTRIdb; PMID 17531812
- ULBP1: DoRothEA, HTRIdb, PAZAR; PMID 17531812
- SHQ1: DoRothEA, HTRIdb, PAZAR; PMID 17531812
- DNAJB7: HTRIdb; PMID 17531812
- BIRC5: CollecTRI, DoRothEA, DoRothEA-A, ENCODE-proximal, ExTRI, HTRI, HTRIdb, NTNU.Curated, PAZAR, RegNetwork, SIGNOR, TRED, TRRUST; PMID 17531812, 17671431, 18504435
- EFCAB14: DoRothEA, HTRIdb, PAZAR; PMID 17531812
- CETN1: DoRothEA, HTRIdb, PAZAR; PMID 17531812
- NAP1L4: CollecTRI, DoRothEA, DoRothEA-A, HTRIdb, PAZAR, RegNetwork, TRED; PMID 17531812
- KIF22: DoRothEA, HTRIdb, RegNetwork, TRED; PMID 17531812
- TMEM51: DoRothEA, PAZAR; PMID 21247883
- BCL2A1: HTRIdb; PMID 17531812
- GSDMA: HTRIdb; PMID 17531812
- DLG2 (discs large MAGUK scaffold protein 2): DoRothEA, HTRIdb, PAZAR; PMID 17531812
- SLC5A6 (solute carrier family 5 member 6): HTRIdb; PMID 17531812
- WDR72: HTRIdb; PMID 17531812
- ZBTB20: DoRothEA, HTRIdb, PAZAR; PMID 17531812
- RPL24: HTRIdb; PMID 17531812
- SIAH2: HTRIdb; PMID 17531812
- UXT: CollecTRI, DoRothEA, DoRothEA-A, HTRI, HTRIdb, PAZAR; PMID 11799066
- SLC25A24: DoRothEA, HTRIdb, PAZAR; PMID 17531812
- AP5S1: DoRothEA, HTRIdb, PAZAR; PMID 17531812
- PDIK1L: DoRothEA, HOCOMOCO, PAZAR; PMID 21247883
- ZCCHC2: DoRothEA, HTRIdb, PAZAR; PMID 17531812
- MAGEB6: HTRIdb; PMID 17531812
- GAS1: HTRIdb; PMID 17531812
- TRNAU1AP: DoRothEA, PAZAR; PMID 21247883
- ZNF593: ARACNe-GTEx, DoRothEA, PAZAR; PMID 21247883
- ZDHHC15: HTRIdb; PMID 17531812
- HLTF: CollecTRI, DoRothEA, DoRothEA-A, HOCOMOCO, HTRIdb, PAZAR, RegNetwork, TRED; PMID 17531812
- THAP10: ENCODE-proximal, HTRIdb; PMID 17531812
- SULT2A1: ENCODE-distal
- SAMD8: DoRothEA, HTRIdb, PAZAR; PMID 17531812
- TEKT4: HTRIdb; PMID 17531812
- SH3PXD2B: HTRIdb; PMID 17531812
- TNFRSF1B: DoRothEA, PAZAR; PMID 21247883
- ACAT2: DoRothEA, HTRIdb, PAZAR; PMID 17531812
- MAGEC3: HTRIdb; PMID 17531812
- LPAR4: HTRIdb; PMID 17531812
- RNF186: HTRIdb; PMID 17531812
- MYRF: HTRIdb; PMID 17531812
- COL15A1: HTRIdb; PMID 17531812
- CCNG1: HTRIdb; PMID 17531812
- MED16: HTRIdb; PMID 17531812
- TAF1D: HTRIdb; PMID 17531812
- CYYR1 (cysteine and tyrosine rich 1): HTRIdb; PMID 17531812
- ZNF687: DoRothEA, HTRIdb, PAZAR; PMID 17531812
- OR2G3: HTRIdb; PMID 17531812
- TTC38: HTRIdb; PMID 17531812
- NRG1: DoRothEA, HTRIdb, PAZAR; PMID 17531812
- CFAP20: CollecTRI, DoRothEA, DoRothEA-A, HTRIdb, PAZAR, RegNetwork, TRED; PMID 17531812
- RCBTB2: DoRothEA, HTRIdb, PAZAR; PMID 17531812
- LRRCC1: DoRothEA, HTRIdb, PAZAR; PMID 17531812
- KPNB1: DoRothEA, HOCOMOCO, HTRIdb, JASPAR, PAZAR, ReMap; PMID 17531812
- DDR2: HTRIdb; PMID 17531812
- CRYBB3: HTRIdb; PMID 17531812
- TMPRSS13: HTRIdb; PMID 17531812
- SNX10 (sorting nexin 10): DoRothEA, HTRIdb, PAZAR; PMID 17531812
- MLH1: CollecTRI, DoRothEA, DoRothEA-A, HTRIdb, PAZAR, RegNetwork, TRED; PMID 17531812
- CDCA8: DoRothEA, ENCODE-proximal, HTRIdb, PAZAR; PMID 17531812, 21247883
- ZNF266: DoRothEA, HTRIdb, PAZAR; PMID 17531812
- FBXL19-AS1: HTRIdb; PMID 17531812
- NRIP2: HTRIdb; PMID 17531812
- CCDC170: HTRIdb; PMID 17531812
- RPL27: HTRIdb; PMID 17531812
- HOXD8 (homeobox D8): HTRIdb; PMID 17531812
- YPEL1: ENCODE-proximal
- TSR1: ARACNe-GTEx, DoRothEA, HTRIdb, PAZAR; PMID 17531812
- FAM227B: HTRIdb; PMID 17531812
- SLC25A42: DoRothEA, HTRIdb, PAZAR; PMID 17531812
- ROS1: HTRIdb; PMID 17531812
- SPZ1: HTRIdb; PMID 17531812
- HOXD13: HTRIdb; PMID 17531812
- TUBAL3: HTRIdb; PMID 17531812
- CFAP44: HTRIdb; PMID 17531812
- TNFRSF19: DoRothEA, HTRIdb, PAZAR; PMID 17531812
- BAG3: HTRIdb; PMID 17531812
- CFAP65: HTRIdb; PMID 17531812
- GPA33: HTRIdb; PMID 17531812
- CHD3: DoRothEA, HTRIdb, PAZAR; PMID 17531812
- C5orf34: DoRothEA, HTRIdb, PAZAR; PMID 17531812
- PAPPA2: HTRIdb; PMID 17531812
- CLCN6: HTRIdb; PMID 17531812
- YIPF1: HTRIdb; PMID 17531812
- NCOA7: DoRothEA, HTRIdb, PAZAR; PMID 17531812
- COG5 (component of oligomeric golgi complex 5): HTRIdb; PMID 17531812
- SLC41A1: HTRIdb; PMID 17531812
- FRG1 (FSHD region gene 1): DoRothEA, HTRIdb, PAZAR; PMID 17531812
- CDH12 (cadherin 12): HTRIdb; PMID 17531812
- MKLN1: DoRothEA, HTRIdb, PAZAR; PMID 17531812
- BCLAF1: DoRothEA, HTRIdb, PAZAR; PMID 17531812
- MAP3K5: CollecTRI, DoRothEA, DoRothEA-A, HTRI, HTRIdb, PAZAR, TFactS, TRRUST; PMID 16512785
- ABCB10: DoRothEA, HTRIdb, PAZAR; PMID 17531812
- MND1: DoRothEA, ENCODE-proximal, PAZAR
- PCLAF: DoRothEA, ENCODE-proximal, HTRIdb, PAZAR, ReMap, TRRUST; PMID 17531812, 23593430
- SMAD5: DoRothEA, HTRIdb, PAZAR; PMID 17531812
- OR4F5 (olfactory receptor family 4 subfamily F member 5): HTRIdb; PMID 17531812
- DCDC1: DoRothEA, HTRIdb, PAZAR; PMID 17531812
- SCARF2: HTRIdb; PMID 17531812
- NOL8: HTRIdb; PMID 17531812
- ARFGEF3: DoRothEA, HTRIdb, PAZAR; PMID 17531812
- KIAA1586: DoRothEA, HTRIdb, JASPAR, PAZAR; PMID 17531812
- BMAL2 (basic helix-loop-helix ARNT like 2): DoRothEA, HTRIdb, PAZAR; PMID 17531812
- CEACAM1: ENCODE-distal
- KIFAP3: DoRothEA, HTRIdb, PAZAR; PMID 17531812
- DIMT1: DoRothEA, HTRIdb, PAZAR; PMID 17531812
- TMPRSS15: HTRIdb; PMID 17531812
- TPGS2: HTRIdb; PMID 17531812
- EXOSC6: DoRothEA, HTRIdb, PAZAR; PMID 17531812
- TAOK3: DoRothEA, HTRIdb, PAZAR; PMID 17531812
- SUZ12: CollecTRI, DoRothEA, DoRothEA-A, HTRIdb, PAZAR, RegNetwork, TRED; PMID 17531812
- ZBTB8A: DoRothEA, PAZAR; PMID 21247883
- ANKRD28: DoRothEA, HTRIdb, PAZAR; PMID 17531812
- DSCC1: DoRothEA, ENCODE-proximal, HTRIdb, PAZAR, ReMap; PMID 17531812
- SRSF11: DoRothEA, HTRIdb, PAZAR; PMID 17531812
- KCNJ4: HTRIdb; PMID 17531812
- OR2M2: HTRIdb; PMID 17531812
- CCNG2: ARACNe-GTEx, DoRothEA, HTRIdb, PAZAR, ReMap; PMID 17531812
- C20orf96: HTRIdb; PMID 17531812
- HAUS1: HTRIdb; PMID 17531812
- TAF6: DoRothEA, HTRIdb, PAZAR; PMID 17531812
- HSD17B11: HTRIdb; PMID 17531812
- DEFB127: HTRIdb; PMID 17531812
- FOXD3: CollecTRI, DoRothEA, HOCOMOCO, HTRI, HTRIdb; PMID 11799066
- PBX3: DoRothEA, HTRIdb, PAZAR; PMID 17531812
- HEPACAM: HTRIdb; PMID 17531812
- PCYOX1L: DoRothEA, HTRIdb, PAZAR; PMID 17531812
- IFNLR1: DoRothEA, PAZAR; PMID 21247883
- PTX3: HTRIdb; PMID 17531812
- NUCKS1: DoRothEA, HTRIdb, PAZAR; PMID 17531812
- PLEKHA5: HTRIdb; PMID 17531812
- TAF15 (TATA-box binding protein associated factor 15): DoRothEA, HTRIdb, JASPAR, PAZAR; PMID 17531812
- ARID1A: DoRothEA, PAZAR, ReMap; PMID 21247883
- ERICH5 (glutamate rich 5): DoRothEA, HTRIdb, PAZAR; PMID 17531812
- ADARB1: CollecTRI, DoRothEA, DoRothEA-A, HTRIdb, PAZAR, RegNetwork, TRED; PMID 17531812
- LRRFIP1: DoRothEA, HOCOMOCO, HTRIdb, PAZAR; PMID 17531812
- DAB2: HTRIdb; PMID 17531812
- CBX5: CollecTRI, DoRothEA, DoRothEA-A, ENCODE-proximal, HTRI, HTRIdb, RegNetwork, TRED; PMID 11799066, 17531812
- MFAP1 (microfibril associated protein 1): CollecTRI, DoRothEA, DoRothEA-A, HTRI, HTRIdb, PAZAR; PMID 11799066, 17531812
- TACC1: DoRothEA, HTRIdb, PAZAR; PMID 17531812
- KCNA1 (potassium voltage-gated channel subfamily A member 1): DoRothEA, HTRIdb, PAZAR; PMID 17531812
- FAF1: DoRothEA, HTRIdb, PAZAR; PMID 17531812
- TMEM207: HTRIdb; PMID 17531812
- CA3: HTRIdb; PMID 17531812
- FGF1: HTRIdb; PMID 17531812
- CCNB2: CollecTRI, DoRothEA, ExTRI, HTRIdb, NTNU.Curated, PAZAR; PMID 12771133, 17531812
- EML1: DoRothEA, HTRIdb, PAZAR; PMID 17531812
- OR2W5: HTRIdb; PMID 17531812
- PHF20L1: HTRIdb; PMID 17531812
- HOXD1: HTRIdb; PMID 17531812
- LRRC34: DoRothEA, HTRIdb, PAZAR; PMID 17531812
- RSPH14: DoRothEA, ENCODE-proximal, HTRIdb, PAZAR; PMID 17531812
- CDC6: CollecTRI, DoRothEA, DoRothEA-A, ENCODE-proximal, HTRI, HTRIdb, PAZAR, RegNetwork, TFactS, TRED; PMID 11799067, 17531812, 17671431
- GAS2L3: HTRIdb; PMID 17531812
- FLAD1: ARACNe-GTEx, DoRothEA, HTRIdb, JASPAR, PAZAR; PMID 17531812
- ABCG1: DoRothEA, HTRIdb, JASPAR, RegNetwork, TRED; PMID 17531812
- OXCT1: DoRothEA, HTRIdb, PAZAR; PMID 17531812
- KATNA1: HTRIdb; PMID 17531812
- TBX2: CollecTRI, ExTRI, HTRIdb, NTNU.Curated; PMID 22002537, 17531812
- ALKBH2: HTRIdb; PMID 17531812
- SMURF2: DoRothEA, HTRIdb, PAZAR; PMID 17531812
- PPIL2: DoRothEA, ENCODE-proximal, PAZAR
- NDUFV3: DoRothEA, HTRIdb, PAZAR; PMID 17531812
- LDLRAP1 (low density lipoprotein receptor adaptor protein 1): DoRothEA, PAZAR; PMID 21247883
- ZFTRAF1: HTRIdb; PMID 17531812
- CCDC34: DoRothEA, ENCODE-proximal, PAZAR
- ZNF662: HTRIdb; PMID 17531812
- SUDS3: DoRothEA, HTRIdb, PAZAR; PMID 17531812
- RALGAPB: DoRothEA, HTRIdb, PAZAR; PMID 17531812
- MCM10: CollecTRI, DoRothEA, PAZAR, TRRUST; PMID 15195143
- FDFT1: CollecTRI, DoRothEA, DoRothEA-A, HTRIdb, PAZAR, RegNetwork, TRED; PMID 17531812
- KIF20A: DoRothEA, ENCODE-proximal, PAZAR, ReMap
- CRLF3: DoRothEA, HTRIdb, PAZAR; PMID 17531812
- MCM7: CollecTRI, DoRothEA, DoRothEA-A, ENCODE-proximal, GEREDB, HTRIdb, PAZAR, ReMap, TFactS; PMID 14990995, 17531812
- LRRC40: HTRIdb; PMID 17531812
- OPN3: DoRothEA, HTRIdb, JASPAR, PAZAR; PMID 17531812
- ASH2L (ASH2 like, histone lysine methyltransferase complex subunit): DoRothEA, ENCODE-proximal, PAZAR
- RFPL1: HTRIdb; PMID 17531812
- AFDN: HTRIdb; PMID 17531812
- SYT9: HTRIdb; PMID 17531812
- PALM2AKAP2: HTRIdb; PMID 17531812
- SPATA13: HTRIdb; PMID 17531812
- SCP2: HTRIdb; PMID 17531812
- ZNF22: DoRothEA, HTRIdb, PAZAR; PMID 17531812
- UBR4: DoRothEA, HTRIdb, PAZAR; PMID 17531812, 21247883
- GNG12: HTRIdb; PMID 17531812
- DIXDC1 (DIX domain containing 1): HTRIdb; PMID 17531812
- TRIM17: HTRIdb; PMID 17531812
- FGR: DoRothEA, PAZAR; PMID 21247883
- MAU2: DoRothEA, HTRIdb, JASPAR, PAZAR; PMID 17531812
- B4GALT2: ARACNe-GTEx, DoRothEA, HTRIdb, PAZAR; PMID 17531812
- RNASEK (ribonuclease K): DoRothEA, HTRIdb, PAZAR; PMID 17531812
- CCDC150: DoRothEA, HTRIdb, PAZAR; PMID 17531812
- TIGD2: HTRIdb; PMID 17531812
- TDP1: DoRothEA, HTRIdb, PAZAR, ReMap; PMID 17531812
- CCN6: HTRIdb; PMID 17531812
- UCP1: HTRIdb; PMID 17531812
- IFT74: DoRothEA, HTRIdb, PAZAR; PMID 17531812
- MORC2: HTRIdb; PMID 17531812
- TEX15: HTRIdb; PMID 17531812
- CDC27: DoRothEA, HTRIdb, PAZAR; PMID 17531812
- MAPK1: ENCODE-proximal
- LTN1: DoRothEA, ENCODE-proximal, HTRIdb, JASPAR, PAZAR; PMID 17531812
- GLIPR1L1: HTRIdb; PMID 17531812
- IPO11 (importin 11): DoRothEA, HTRIdb, PAZAR, ReMap; PMID 17531812
- RNASET2: DoRothEA, HTRIdb, PAZAR; PMID 17531812
- LPAL2: HTRIdb; PMID 17531812
- RPS13: DoRothEA, ENCODE-proximal, HTRIdb, PAZAR; PMID 17531812
- UGGT2: DoRothEA, HTRIdb, PAZAR; PMID 17531812
- TMEM97: DoRothEA, HTRIdb, PAZAR; PMID 17531812
- CCNT1: DoRothEA, HTRIdb, PAZAR; PMID 17531812
- STX12: HTRIdb; PMID 17531812
- TMEM135: DoRothEA, HTRIdb, PAZAR; PMID 17531812
- NFE2L1: CollecTRI, DoRothEA, DoRothEA-A, HTRIdb, PAZAR, RegNetwork, TRED; PMID 17531812
- ZNG1B: HTRIdb; PMID 17531812
- PGAP2: HTRIdb; PMID 17531812
- NOM1: ARACNe-GTEx, DoRothEA, HTRIdb, PAZAR; PMID 17531812
- DCTN1: HTRIdb; PMID 17531812
- RNF19B: DoRothEA, PAZAR; PMID 21247883
- CLIC1: DoRothEA, HTRIdb, PAZAR; PMID 17531812
- ADAMTS19: HTRIdb; PMID 17531812
- OR2A1: HTRIdb; PMID 17531812
- GPR156: HTRIdb; PMID 17531812
- VWC2: HTRIdb; PMID 17531812
- H2AX (H2A.X variant histone): ARACNe-GTEx, DoRothEA, ENCODE-proximal, ReMap
- SAMD11: DoRothEA, PAZAR; PMID 21247883
- ADAT2: DoRothEA, HTRIdb, PAZAR; PMID 17531812
- HSD17B10: HTRIdb; PMID 17531812
- LARS2: HTRIdb; PMID 17531812
- ANK1: HTRIdb; PMID 17531812
- C1GALT1: DoRothEA, HTRIdb, PAZAR; PMID 17531812
- SSTR2 (somatostatin receptor 2): DoRothEA, HTRIdb, PAZAR; PMID 17531812
- RHNO1: DoRothEA, ENCODE-proximal, HTRIdb, ReMap; PMID 17531812
- BICD2 (BICD cargo adaptor 2): HTRIdb; PMID 17531812
- MRGPRX4: HTRIdb; PMID 17531812
- OR4F6: HTRIdb; PMID 17531812
- ZFP2 (ZFP2 zinc finger protein): HTRIdb; PMID 17531812
- CCDC167: HTRIdb; PMID 17531812
- IP6K2: HTRIdb; PMID 17531812
- EARS2: HTRIdb; PMID 17531812
- CCL2: HTRIdb; PMID 17531812
- MAGI3: DoRothEA, HTRIdb, PAZAR; PMID 17531812
- TP53TG3E: HTRIdb; PMID 17531812
- SPMIP9: HTRIdb; PMID 17531812
- SPRY4: HTRIdb; PMID 17531812
- MANEAL: DoRothEA, PAZAR; PMID 21247883
- LARP6: HTRIdb; PMID 17531812
- RNF26: DoRothEA, HTRIdb, PAZAR; PMID 17531812
- TLCD5: DoRothEA, HTRIdb, PAZAR; PMID 17531812
- POLD3: DoRothEA, ENCODE-proximal, PAZAR
- CTAGE15: HTRIdb; PMID 17531812
- ATAD3B: ARACNe-GTEx, DoRothEA, PAZAR; PMID 21247883
- COL4A5: HTRIdb; PMID 17531812
- CPS1: HTRIdb; PMID 17531812
- RHOBTB1: HTRIdb; PMID 17531812
- STIM1: DoRothEA, HTRIdb, PAZAR; PMID 17531812
- IP6K1: DoRothEA, HTRIdb, PAZAR; PMID 17531812
- MAPK4: HTRIdb; PMID 17531812
- PLEKHG4B: HTRIdb; PMID 17531812
- ADGRG2: HTRIdb; PMID 17531812
- S100A1: HTRIdb; PMID 17531812
- TRIM34: HTRIdb; PMID 17531812
- LMNB2: ARACNe-GTEx, DoRothEA, HTRIdb, PAZAR; PMID 17531812
- CDR2: DoRothEA, HTRIdb, PAZAR; PMID 17531812
- KIAA0408: HTRIdb; PMID 17531812
- ZBED3: HTRIdb; PMID 17531812
- NEIL3: DoRothEA, HTRIdb, PAZAR; PMID 17531812
- RFC4: CollecTRI, DoRothEA, DoRothEA-A, ENCODE-proximal, HTRIdb, PAZAR, RegNetwork, TRED; PMID 17531812
- BCAS3: HTRIdb; PMID 17531812
- PAK4: DoRothEA, HTRIdb, PAZAR; PMID 17531812
- SLC38A12: HTRIdb; PMID 17531812
- PRC1: CollecTRI, DoRothEA, DoRothEA-A, ENCODE-proximal, HTRIdb, PAZAR, RegNetwork, TRED; PMID 17531812
- ALG5: CollecTRI, DoRothEA, HTRI, HTRIdb; PMID 11799066
- AGPAT3: DoRothEA, HTRIdb, PAZAR, ReMap; PMID 17531812
- ITGA5: HTRIdb; PMID 17531812
- ELOVL3: HTRIdb; PMID 17531812
- BST1: HTRIdb; PMID 17531812
- AURKB (aurora kinase B): CollecTRI, DoRothEA, DoRothEA-A, ENCODE-proximal, HTRIdb, PAZAR, ReMap, RegNetwork, TRED, TRRUST; PMID 15033491, 17531812
- ACTG1: CollecTRI, DoRothEA, DoRothEA-A, HTRIdb, PAZAR, RegNetwork, TRED; PMID 17531812
- HMGN2: CollecTRI, DoRothEA, DoRothEA-A, ENCODE-proximal, PAZAR, RegNetwork, TRED; PMID 21247883
- TMBIM1: HTRIdb; PMID 17531812
- STX16 (syntaxin 16): DoRothEA, HTRIdb, PAZAR; PMID 17531812
- MCM2: DoRothEA, HTRIdb, PAZAR; PMID 17531812
- LGR4: HTRIdb; PMID 17531812
- FERMT3: HTRIdb; PMID 17531812
- C19orf47: ARACNe-GTEx, DoRothEA, HTRIdb, PAZAR; PMID 17531812
- ARPC2: DoRothEA, HTRIdb, PAZAR; PMID 17531812
- GJA1: HTRIdb; PMID 17531812
- SAMD7: HTRIdb; PMID 17531812
- SIGLEC12: HTRIdb; PMID 17531812
- TCF25: DoRothEA, HTRIdb, PAZAR; PMID 17531812
- PRDM16: DoRothEA, HTRIdb, PAZAR; PMID 17531812, 21247883
- LINC00470: HTRIdb; PMID 17531812
- ETAA1: DoRothEA, HTRIdb, PAZAR; PMID 17531812
- TMEM47: HTRIdb; PMID 17531812
- STK35: DoRothEA, HTRIdb, PAZAR; PMID 17531812
- TUBB: DoRothEA, ENCODE-proximal, HOCOMOCO, JASPAR, PAZAR
- FCRL2: HTRIdb; PMID 17531812
- SPAG16: HTRIdb; PMID 17531812
- RUNDC3B: DoRothEA, HTRIdb, PAZAR; PMID 17531812
- SLC38A11: HTRIdb; PMID 17531812
- TTLL2: HTRIdb; PMID 17531812
- SSRP1: ARACNe-GTEx, DoRothEA, HTRIdb, PAZAR; PMID 17531812
- TET1: DoRothEA, HTRIdb, PAZAR; PMID 17531812
- CCDC141: HTRIdb; PMID 17531812
- RSKR: HTRIdb; PMID 17531812
- HAPLN1: HTRIdb; PMID 17531812
- ZNF574 (zinc finger protein 574): DoRothEA, HTRIdb, PAZAR; PMID 17531812
- RAB34: DoRothEA, HTRIdb, PAZAR; PMID 17531812
- CFAP36: HTRIdb; PMID 17531812
- KIFC1: DoRothEA, ENCODE-proximal, HTRIdb, PAZAR; PMID 17531812
- FADS6: HTRIdb; PMID 17531812
- CWC15: HTRIdb; PMID 17531812
- NEU1: ENCODE-proximal, HTRIdb; PMID 17531812
- STAG3L2: HTRIdb; PMID 17531812
- SHCBP1: DoRothEA, HTRIdb, PAZAR; PMID 17531812
- NUDT2: DoRothEA, ENCODE-proximal, HTRIdb, PAZAR, ReMap; PMID 17531812
- NOLC1 (nucleolar and coiled-body phosphoprotein 1): ARACNe-GTEx, DoRothEA, ENCODE-proximal, HTRIdb, PAZAR, ReMap; PMID 17531812
- C1QTNF6: DoRothEA, HTRIdb, JASPAR, ReMap; PMID 17531812
- OR4C15: HTRIdb; PMID 17531812
- DDI2: DoRothEA, PAZAR; PMID 21247883
- RIF1: DoRothEA, ENCODE-proximal, HTRIdb, PAZAR; PMID 17531812
- SOX21: HTRIdb; PMID 17531812
- HDGFL2: HTRIdb; PMID 17531812
- FADS1 (fatty acid desaturase 1): HTRIdb; PMID 17531812
- DOCK8-AS1: DoRothEA, HTRIdb, PAZAR; PMID 17531812
- GTF2H4: CollecTRI, DoRothEA, HTRI, HTRIdb; PMID 11799066
- FOXRED1: HTRIdb; PMID 17531812
- CCNB1: CollecTRI, DoRothEA, DoRothEA-A, ExTRI, HTRIdb, NTNU.Curated, PAZAR, TRRUST; PMID 15855772, 17531812, 22508987
- RTL10: DoRothEA, ENCODE-proximal, PAZAR
- STK36: HTRIdb; PMID 17531812
- GALNT6: HTRIdb; PMID 17531812
- HSPBAP1: HTRIdb; PMID 17531812
- RCSD1: HTRIdb; PMID 17531812
- CLSPN: DoRothEA, ENCODE-proximal, JASPAR, PAZAR; PMID 21247883
- UBR1 (ubiquitin protein ligase E3 component n-recognin 1): HTRIdb; PMID 17531812
- NXPH2: HTRIdb; PMID 17531812
- RPS6KA1 (ribosomal protein S6 kinase A1): DoRothEA, PAZAR; PMID 21247883
- ADAM9: DoRothEA, HTRIdb, PAZAR; PMID 17531812
- MS4A14: HTRIdb; PMID 17531812
- AP3D1: HTRIdb; PMID 17531812
- PARD3B: HTRIdb; PMID 17531812
- AKT2: HTRIdb; PMID 17531812
- ZNF124: HTRIdb; PMID 17531812
- LMO2: HTRIdb; PMID 17531812
- NCAPH (non-SMC condensin I complex subunit H): DoRothEA, ENCODE-proximal, HTRIdb, PAZAR; PMID 17531812
- SMN1: HTRIdb; PMID 17531812
- ZNF530: DoRothEA, HTRIdb, PAZAR; PMID 17531812
- ZRANB3: DoRothEA, HTRIdb, PAZAR; PMID 17531812
- DDX21: DoRothEA, HTRIdb, PAZAR; PMID 17531812
- ARHGEF5: HTRIdb; PMID 17531812
- UCHL1: HTRIdb; PMID 17531812
- OR2T10: HTRIdb; PMID 17531812
- C3orf38: HTRIdb; PMID 17531812
- CENPA: DoRothEA, ENCODE-proximal, PAZAR, ReMap
- ZDHHC18: ARACNe-GTEx, DoRothEA, PAZAR; PMID 21247883
- CD244: HTRIdb; PMID 17531812
- SERPINF2: HTRIdb; PMID 17531812
- CCL8: HTRIdb; PMID 17531812
- OR13C9: HTRIdb; PMID 17531812
- RPS21: HTRIdb; PMID 17531812
- XRCC1 (X-ray repair cross complementing 1): DoRothEA, HTRIdb, PAZAR; PMID 17531812
- KMT2B: HTRIdb; PMID 17531812
- SYNGR4: DoRothEA, HTRIdb, PAZAR; PMID 17531812
- SPAG9: DoRothEA, HTRIdb, PAZAR; PMID 17531812
- CAPS2: DoRothEA, HTRIdb, PAZAR; PMID 17531812
- EMC3: DoRothEA, ENCODE-proximal, PAZAR, ReMap
- RBM33: DoRothEA, HTRIdb, PAZAR; PMID 17531812
- PPWD1: HTRIdb; PMID 17531812
- TNFAIP6: HTRIdb; PMID 17531812
- GPATCH3: DoRothEA, PAZAR; PMID 21247883
- ZNF175: HTRIdb; PMID 17531812
- C3orf22: HTRIdb; PMID 17531812
- LAMC1: DoRothEA, HTRIdb, PAZAR; PMID 17531812
- SFR1: DoRothEA, HTRIdb, PAZAR; PMID 17531812
- FGF2: DoRothEA, HTRIdb, PAZAR; PMID 17531812
- TOB2: DoRothEA, HTRIdb, PAZAR; PMID 17531812
- ZNF599: HTRIdb; PMID 17531812
- LRRC15: DoRothEA, HTRIdb, JASPAR, PAZAR; PMID 17531812
- GPR157: DoRothEA, JASPAR, PAZAR; PMID 21247883
- EMSY: DoRothEA, HTRIdb, PAZAR; PMID 17531812
- GINS4 (GINS complex subunit 4): DoRothEA, HTRIdb, PAZAR; PMID 17531812
- UBE2M (ubiquitin conjugating enzyme E2 M): ARACNe-GTEx, DoRothEA, ENCODE-proximal, JASPAR, PAZAR
- AURKA: DoRothEA, HTRIdb, PAZAR; PMID 17531812
- MSRB3: HTRIdb; PMID 17531812
- XRCC6: DoRothEA, HTRIdb, PAZAR; PMID 17531812
- EPHB1: HTRIdb; PMID 17531812
- DAAM1: HTRIdb; PMID 17531812
- SPC24: DoRothEA, ENCODE-proximal, HTRIdb, PAZAR, ReMap; PMID 17531812
- YAP1: DoRothEA, HTRIdb, PAZAR; PMID 17531812
- RGS6: DoRothEA, HTRIdb, PAZAR; PMID 17531812
- BTG1 (BTG anti-proliferation factor 1): DoRothEA, HTRIdb, PAZAR; PMID 17531812
- TRAIP: DoRothEA, ENCODE-proximal, PAZAR
- CDC16: DoRothEA, HTRIdb, PAZAR; PMID 17531812
- MXD3: DoRothEA, ENCODE-proximal, HTRIdb, PAZAR; PMID 17531812
- NUP98: DoRothEA, HTRIdb, PAZAR; PMID 17531812
- RPS20: DoRothEA, ENCODE-proximal, HTRIdb, PAZAR; PMID 17531812
- ITGA7: HTRIdb; PMID 17531812
- PGM1: DoRothEA, HTRIdb, PAZAR; PMID 17531812
- ZNG1C: HTRIdb; PMID 17531812
- PELI1: HTRIdb; PMID 17531812
- NR2F2: DoRothEA, HTRIdb, PAZAR; PMID 17531812
- ARHGAP26: DoRothEA, HOCOMOCO, HTRIdb, JASPAR, PAZAR; PMID 17531812
- TAS2R41: HTRIdb; PMID 17531812
- INTS2: HTRIdb; PMID 17531812
- STMN3: DoRothEA, HTRIdb, PAZAR; PMID 17531812
- FCRL1: HTRIdb; PMID 17531812
- CDKL4: HTRIdb; PMID 17531812
- KMT5C: DoRothEA, HTRIdb, PAZAR, ReMap; PMID 17531812
- ING2: DoRothEA, HTRIdb, PAZAR, ReMap; PMID 17531812
- GGCT: DoRothEA, HTRIdb, PAZAR; PMID 17531812
- MSH5: ENCODE-proximal, HTRIdb; PMID 17531812
- TASOR: DoRothEA, HTRIdb, PAZAR; PMID 17531812
- SLC22A20P: HTRIdb; PMID 17531812
- MUCL3: HTRIdb; PMID 17531812
- ZNF519: DoRothEA, HTRIdb, PAZAR; PMID 17531812
- ANLN: DoRothEA, ENCODE-proximal, PAZAR, RegNetwork, TRED
- SPRED1 (sprouty related EVH1 domain containing 1): DoRothEA, HTRIdb, PAZAR; PMID 17531812
- EID3: HTRIdb; PMID 17531812
- TMEM237: DoRothEA, HTRIdb, PAZAR; PMID 17531812
- SGPL1 (sphingosine-1-phosphate lyase 1): HTRIdb; PMID 17531812
- GPX5: HTRIdb; PMID 17531812
- SUMO1: DoRothEA, HTRIdb, PAZAR; PMID 17531812
- TRAPPC10: DoRothEA, HTRIdb, PAZAR; PMID 17531812
- RPL26 (ribosomal protein L26): DoRothEA, HTRIdb, PAZAR; PMID 17531812
- DCDC2: HTRIdb; PMID 17531812
- WASHC4: DoRothEA, HTRIdb, PAZAR; PMID 17531812
- FABP7: HTRIdb; PMID 17531812
- GINS2: DoRothEA, ENCODE-proximal, PAZAR
